Neuronal pentraxin-1 (gene NPTX1, UniProt Q15818, HMDBP07849, locus 17q25.3); also called NP-I, NP1, Neuronal pentraxin I

Organism: Homo sapiens
Location: Cytoplasmic vesicle; secretory vesicle (Potential)
General function: Involved in metal ion binding
Specific function: May mediate uptake of degraded synaptic material which could play an important role in synaptic remodeling. Can mediate the neuronal and glial uptake of the snake venom toxin taipoxin
Domains: Pentaxin (PF00354)

Associated metabolites
Calcium

References
PMID 14702039, PMID 15489334, PMID 8884281